A KEGG ortholog group

Reactions catalysed:
  3-Oxochol-4-en-24-oyl-CoA + Acceptor <=> 3-Oxochol-4,22-dien-24-oyl-CoA + Reduced acceptor (R13468)

Pathways:
  Steroid degradation (map00984)
  Microbial metabolism in diverse environments (map01120)

Name of this ortholog: 3-oxochol-4-en-24-oyl-CoA dehydrogenase
KEGG ortholog K22820
Symbol: fadE34
EC: 1.3.99.-

Genes in model organisms:
  Mycobacterium tuberculosis H37Rv: fadE34

Cross-references:
  COG: COG1960

References:
  Yang M et al. Unraveling Cholesterol Catabolism in Mycobacterium tuberculosis: ChsE4-ChsE5 alpha2beta2 Acyl-CoA Dehydrogenase Initiates beta-Oxidation of 3-Oxo-cholest-4-en-26-oyl CoA. ACS Infect Dis 1:110-125 (2015) PMID:26161441
